Ortholog: SCY1-like protein 3
KEGG ortholog K17542
Symbol: SCYL3

Functional classification:
* KEGG Orthology (KO) > Brite Hierarchies > Protein families: metabolism > Protein kinases
* Protein kinases > Serine/threonine kinases: Other > SCY1 family [OT]

Genes in model organisms:
* Homo sapiens (human): SCYL3
* Mus musculus (house mouse): Scyl3
* Drosophila melanogaster (fruit fly): CG1344
* Rattus norvegicus (rat): Scyl3
* Danio rerio (zebrafish): scyl3

References:
* Sullivan A et al. PACE-1, a novel protein that interacts with the C-terminal domain of ezrin. Exp Cell Res 284:224-38 (2003) doi:10.1016/S0014-4827(02)00054-X
